Caption: SNX17-Retriever and SNX27 Retromer define distinct pathways for recycling internalized protein cargo back to the cell surface. These pathways likely emanate from the same endosome and selectively traffic at least some cargos (e.g., β1-integrin via SNX17-Retriever and AMPARs via SNX27-Retromer). Disrupting SNX17 and SNX27 in isolation or together reveals that these plays work in parallel to maintain excitatory synapses, and their combinatorial action is required for diverse forms of long-term synaptic plasticity. Figure 9 was created in BioRender. Chavis, G. (2025) https://BioRender.com/t46imzd; Chavis, G. (2025) https://BioRender.com/gbu5kxu; Chavis, G. (2025) https://BioRender.com/q7qxsc3
Paper: Dual endomembrane recycling pathways function in parallel to support synapse maintenance and plasticity. Garrett D. Chavis, et al. Neuroscience. 2025 Dec 15;591(NA). PMC13052551, F9
Pathway figure: Functional organization of SNX27-Retromer and SNX17-Retriever pathways at excitatory synapses
